# Sedecamycin (USAN/INN)
KEGG drug D05811

## Properties
  Formula: C27H35NO8
  Exact mass: 501.2363
  Mol weight: 501.57

## Efficacy
  Antibacterial (veterinary), Protein biosynthesis inhibitor

## Targets
  50S ribosomal subunit

## Pathways of the targets
  Ribosome (ko03010)

## Class
  Antibacterial
  DG01551  Macrolide antibiotic

## Classification
  Drug groups > Antibacterial > DG01551  Macrolide antibiotic
  Antimicrobials > Antibacterials > Protein biosynthesis inhibitor > Macrolide

## Comment
  17-Membered ring macrolide

## Cross-references
  CAS: 23477-98-7
  PubChem: 47207472
  LigandBox: D05811
  NIKKAJI: J23.570I
